One subsystem of hanpo-GEM, a genome-scale metabolic model of Ogataea polymorpha: 15 reactions and 25 genes.

reaction | equation | compartment | EC | gene rule | PMID
aldehyde dehydrogenase (2-methylbutanol, NADP) | 2-methylbutanal + H+ + NADPH -> 2-methylbutanol + NADP(+) | cytoplasm | 1.1.1.-, 1.1.1.2 | Hanpo2_15351 or Hanpo2_15478 or Hanpo2_15480 or Hanpo2_15489 or Hanpo2_15624 or Hanpo2_16382 or Hanpo2_16387 or Hanpo2_16921 or Hanpo2_17038 or Hanpo2_81143 or Hanpo2_81378 | 12210903, 12423374
aldehyde dehydrogenase (acetaldehyde, NADP) | acetaldehyde + H2O + NADP(+) -> acetate + 2 H+ + NADPH | cytoplasm | 1.2.1.4 | Hanpo2_16609 or Hanpo2_16764 or Hanpo2_50694 or Hanpo2_92047 or Hanpo2_92307 or Hanpo2_94101 | 15256563
aldehyde dehydrogenase (indole-3-acetaldehyde, NADP) | H2O + indol-3-ylacetaldehyde + NADP(+) -> 2 H+ + indole-3-acetate + NADPH | cytoplasm | 1.2.1.4 | Hanpo2_16609 or Hanpo2_16764 or Hanpo2_50694 or Hanpo2_92047 or Hanpo2_92307 or Hanpo2_94101 | -
glycerol dehydrogenase (NADP-dependent) | glycerol + NADP(+) -> glycerone + H+ + NADPH | cytoplasm | 1.1.1.156 | Hanpo2_15259 or Hanpo2_15351 or Hanpo2_15489 or Hanpo2_16387 or Hanpo2_17038 or Hanpo2_17101 or Hanpo2_81143 or Hanpo2_99946 | 11113971
dihydroxyacetone kinase | ATP + glycerone -> ADP + dihydroxyacetone phosphate + H+ | cytoplasm | 2.7.1.28, 2.7.1.29 | Hanpo2_100799 or Hanpo2_50813 | -
aldehyde dehydrogenase (2-phenylethanol, NADP) | H+ + NADPH + phenylacetaldehyde -> 2-phenylethanol + NADP(+) | cytoplasm | 1.1.1.2 | Hanpo2_15478 or Hanpo2_15480 or Hanpo2_16382 or Hanpo2_16921 or Hanpo2_81378 | 11742541, 12423374
aldehyde dehydrogenase (acetylaldehyde, NAD) | acetaldehyde + H2O + NAD -> acetate + 2 H+ + NADH | mitochondrion | 1.2.1.5 | Hanpo2_16764 or Hanpo2_50694 or Hanpo2_92047 or Hanpo2_92307 or Hanpo2_94101 | 15256563
aldehyde dehydrogenase (acetylaldehyde, NADP) | acetaldehyde + H2O + NADP(+) -> acetate + 2 H+ + NADPH | mitochondrion | 1.2.1.5 | Hanpo2_16609 or Hanpo2_16656 or Hanpo2_16764 or Hanpo2_50694 or Hanpo2_92047 or Hanpo2_92307 or Hanpo2_94101 | 15256563
aldehyde dehydrogenase (indole-3-acetaldehyde, NAD) | H2O + indol-3-ylacetaldehyde + NAD -> 2 H+ + indole-3-acetate + NADH | mitochondrion | 1.2.1.5 | Hanpo2_16764 or Hanpo2_50694 or Hanpo2_92047 or Hanpo2_92307 or Hanpo2_94101 | -
aldehyde dehydrogenase (indole-3-acetaldehyde, NADP) | H2O + indol-3-ylacetaldehyde + NADP(+) -> 2 H+ + indole-3-acetate + NADPH | mitochondrion | 1.2.1.5 | Hanpo2_16609 or Hanpo2_16656 or Hanpo2_16764 or Hanpo2_50694 or Hanpo2_92047 or Hanpo2_92307 or Hanpo2_94101 | 9675847
aldehyde dehydrogenase (isoamyl alcohol, NADP) | 3-methylbutanal + H+ + NADPH -> isoamylol + NADP(+) | cytoplasm | 1.1.1.2 | Hanpo2_15478 or Hanpo2_15480 or Hanpo2_16382 or Hanpo2_16921 or Hanpo2_81378 | 11742541, 12423374
aldehyde dehydrogenase (isobutyl alcohol, NADP) | H+ + isobutyraldehyde + NADPH -> isobutanol + NADP(+) | cytoplasm | 1.1.1.2 | Hanpo2_15478 or Hanpo2_15480 or Hanpo2_16382 or Hanpo2_16921 or Hanpo2_81378 | 11742541, 12423374
Aminobutyraldehyde dehydrogenase | 4-aminobutanal + H2O + NAD -> gamma-aminobutyrate + 2 H+ + NADH | mitochondrion | 1.2.1.5 | Hanpo2_16764 or Hanpo2_50694 or Hanpo2_92047 or Hanpo2_92307 or Hanpo2_94101 | -
glycerol kinase | ATP + glycerol -> ADP + glycerol 3-phosphate + H+ | cytoplasm | 2.7.1.30 | Hanpo2_16528 | -
glycerol-3-phosphatase | glycerol 3-phosphate + H2O -> glycerol + phosphate | cytoplasm | 3.1.3.21 | Hanpo2_91928 | -

Genes: Hanpo2_15351, Hanpo2_15478, Hanpo2_15480, Hanpo2_15489, Hanpo2_15624, Hanpo2_16382, Hanpo2_16387, Hanpo2_16921, Hanpo2_17038, Hanpo2_81143, Hanpo2_81378, Hanpo2_16609, Hanpo2_16764, Hanpo2_50694, Hanpo2_92047, Hanpo2_92307, Hanpo2_94101, Hanpo2_16656, Hanpo2_100799, Hanpo2_50813, Hanpo2_15259, Hanpo2_17101, Hanpo2_99946, Hanpo2_16528, Hanpo2_91928

Subsystem: Glycerolipid metabolism